apolipoprotein A-IV
KEGG ortholog K08760
Symbol: APOA4

Pathways
* Fat digestion and absorption (map04975)
* Vitamin digestion and absorption (map04977)
* Cholesterol metabolism (map04979)
* Lipid and atherosclerosis (map05417)

Diseases
* Autosomal dominant tubulointerstitial kidney disease (H00541)

Genes in model organisms
* Homo sapiens (human): APOA4
* Mus musculus (house mouse): Apoa4
* Rattus norvegicus (rat): Apoa4
* Danio rerio (zebrafish): apoa4b.3, LOC100005908, zgc:162608, apoa4b.1, apoa4a, apoa4b.2

Cross-references
* GO: 0120020

References
* Elshourbagy NA et al. The nucleotide and derived amino acid sequence of human apolipoprotein A-IV mRNA and the close linkage of its gene to the genes of apolipoproteins A-I and C-III. J Biol Chem 261:1998-2002 (1986) PMID:3080432
